EC 1.5.1.2: pyrroline-5-carboxylate reductase (BRENDA) (part 1 of 3)
Reaction: L-proline + NAD(P)+ = 1-pyrroline-5-carboxylate + NAD(P)H + H+
Class: Oxidoreductases > Acting on the CH-NH group of donors > With NAD+ or NADP+ as acceptor
Synonyms: 1-pyrroline-5-carboxylate reductase, aldimine reductase, DELTA1-pyrroline-5-carboxylate reductase, DELTA1-pyrroline-5-carboxylate reductase 2, L-proline oxidase, L-proline-NAD(P)+ 5-oxidoreductase, L-proline:NAD(P)+ 5-oxidoreductase, MTR_7g090160, NADPH-L-DELTA'-pyrroline carboxylic acid reductase, P5C reductase, P5CDH, P5CR, PO, POX, PROC, proline oxidase, Pycr1, PYCR2, Pyr5C reductase, pyrroline-5-carboxylate dehydrogenase, pyrroline-5-carboxylate reductase, reductase, pyrroline-5-carboxylate, TcCLB.509207.90
BRENDA pathways: proline metabolism
KEGG pathways: Arginine and proline metabolism; Biosynthesis of secondary metabolites
MetaCyc pathways: L-arginine degradation VI (arginase 2 pathway); L-arginine degradation XIII (reductive Stickland reaction); L-lysine degradation II (L-pipecolate pathway); L-proline biosynthesis I (from L-glutamate); L-proline biosynthesis III (from L-ornithine); apicidin F biosynthesis; apicidin biosynthesis

Hill, D.L.; Chambers, P. The biosynthesis of proline by Tetrahymena pyriformis (1967), Biochim. Biophys. Acta, 148, 435-447.
Organisms: Tetrahymena pyriformis
Substrates and products: 1-pyrroline-5-carboxylate + NAD(P)H + H+ -> L-proline + NAD(P)+

Krishna, R.V.; Beilstein, P.; Leisinger, T. Biosynthesis of proline in Pseudomonas aeruginosa. Properties of gamma-glutamyl phosphate reductase and 1-pyrroline-5-carboxylate reductase (1979), Biochem. J., 181, 223-230.
Organisms: Pseudomonas aeruginosa
Natural substrates and products: pyrroline-5-carboxylate + NAD(P)H + H+ -> L-proline + NAD(P)+
Substrates and products: 1-pyrroline-5-carboxylate + NAD(P)H + H+ => L-proline + NAD(P)+ (specific for L-isomer); 1-pyrroline-5-carboxylate + NADH + H+ <=> L-proline + NAD+; 1-pyrroline-5-carboxylate + NADPH + H+ <=> L-proline + NADP+
Cofactors: NADH (preferentially); NADPH
Inhibitors (-): 3-acetylpyridine analogue of NAD+ (95% inhibition at 2 mM); Ag+ (inactivation at 0.1 mM); Hg2+ (75% inactivation at 0.1 mM); iodoacetamide (complete inactivation at 1 mM); L-2-acetidine-4-carboxylic acid (50% inactivation at 2 mM); p-chloromercuribenzoate (complete inactivation at 1 mM); proline (75% inactivation at 50 mM); thio-NAD+ (65% inactivation at 0.2 mM); thio-NADP+ (65% inactivation at 0.2 mM)
KM: 0.02 mM for NADPH; 0.05 mM for NADH; 0.09 mM for 1-pyrroline-5-carboxylate (with NADH); 0.12 mM for 1-pyrroline-5-carboxylate (with NADPH)
Specific activity: 3317 µmol/min/mg
Molecular weight: 94000 Da (sucrose density gradient sedimentation, gel filtration)
pH optimum: 6.2-6.5
Purification: partial

Meister, A.; Radhakrishnan, A.N.; Buckley, S.D. Enzymatic synthesis of L-pipecolic acid and L-proline (1957), J. Biol. Chem., 229, 789-800.
Organisms: Pisum sativum, Rattus norvegicus, Vigna radiata var. radiata
Substrates and products: 1-pyrroline-5-carboxylate + NAD(P)H + H+ -> L-proline + NAD(P)+ [Vigna radiata var. radiata, Rattus norvegicus, Pisum sativum]
Source tissue: kidney [Rattus norvegicus]; liver [Rattus norvegicus]

Hull, E.P.; Green, P.M.; Arst, H.N.; Scazzocchio, C. Cloning and physical characterization of the L-proline catabolism gene cluster of Aspergillus nidulans (1989), Mol. Microbiol., 3, 553-559.
Organisms: Aspergillus nidulans

Herzfeld, A.; Mezl, V.A.; Knox, W.E. Enzymes metabolizing delta1-pyrroline-5-carboxylate in rat tissues (1977), Biochem. J., 166, 95-103.
Organisms: Rattus norvegicus
Substrates and products: 1-pyrroline-5-carboxylate + NAD(P)H + H+ => L-proline + NAD(P)+ (specific for L-isomer); L-Pro + NAD+ -> 1-pyrroline-5-carboxylate + NADH
Cofactors: NADH (preferentially); NADPH
Inhibitors (-): NAD+; proline
KM: 0.58 mM for NADH; 0.62 mM for DL-pyrroline-5-carboxylate
Localisation: soluble
Source tissue: distribution in fetal and tumor tissues
Thermal stability: complete inactivation after 30 min

Fahmy, A.S.; Mohamed, S.A.; Girgis, R.B.; Abdel-Ghaffar, F.A. Enzymes of DELTA1-pyrroline-5-carboxylate metabolism in the camel tick Hyalomma dromedarii during embryogenesis. Purification and characterization of DELTA1-pyrroline-5-carboxylate dehydrogenases (1997), Comp. Biochem. Physiol. B, 118, 229-237.
Organisms: Hyalomma dromedarii
Protein: camel
Specific activity: specific activity in different developmental stages of the embryo
Source tissue: embryo

Donald, S.P.; Sun, X.Y.; Hu, C.A.A.; Yu, J.; Mei, J.M.; Valle, D.; Phang, J.M. Proline oxidase, encoded by p53-induced gene-6, catalyzes the generation of proline-dependent reactive oxygen species (2001), Cancer Res., 61, 1810-1815.
Organisms: Homo sapiens
Substrates and products: 1-pyrroline-5-carboxylate + NAD(P)H + H+ -> L-proline + NAD(P)+
Source tissue: colon

Kohl, D.H.; Lin, J.J.; Shearer, G.; Schubert, K.R. Activities of the pentose phosphate pathway and enzymes of proline metabolism in legume root nodules (1990), Plant Physiol., 94, 1258-1264.
Organisms: Arachis hypogaea, Cajanus cajan, Glycine max, Lupinus luteus, Medicago sativa, Phaseolus vulgaris, Pisum sativum, Vigna unguiculata
Protein: peanut [Arachis hypogaea]; dahl [Cajanus cajan]; soybean [Glycine max]; lupin [Lupinus luteus]; alfalfa [Medicago sativa]; garden bean [Phaseolus vulgaris]; pea [Pisum sativum]; cowpea [Vigna unguiculata]
Natural substrates and products: pyrroline-5-carboxylate + NAD(P)H + H+ -> L-proline + NAD(P)+ (discussion of role in vivo) [Phaseolus vulgaris, Lupinus luteus, Pisum sativum, Glycine max, Arachis hypogaea, Medicago sativa, Vigna unguiculata, Cajanus cajan]
Source tissue: root nodule [Phaseolus vulgaris, Lupinus luteus, Pisum sativum, Glycine max, Arachis hypogaea, Vigna unguiculata, Cajanus cajan]

Rayapati, P.J.; Stewart, C.R.; Hack, E. Pyrroline-5-carboxylate reductase is in pea (Pisum sativum L.) leaf chloroplasts (1989), Plant Physiol., 91, 581-586.
Organisms: Pisum sativum
Natural substrates and products: pyrroline-5-carboxylate + NAD(P)H + H+ -> L-proline + NAD(P)+ (final reaction of proline synthesis); pyrroline-5-carboxylate + NAD(P)H + H+ -> L-proline + NAD(P)+ (discussion of role in vivo)
Substrates and products: 1-pyrroline-5-carboxylate + NADH + H+ <=> L-proline + NAD+
Metals and ions: ammonium acetate (increase of activity); KCl (increase of activity at 100 mM); Mg2+ (increase of activity at 10 mM); NH4Cl (increase of activity); potassium acetate (increase of activity)
Inhibitors (-): Cu2+
KM: 0.1 mM for NADPH (etiolated shoots); 0.12 mM for NADPH (chloroplast); 0.19 mM for NADH (chloroplast); 0.43 mM for NADH (etiolated shoots)
Specific activity: 0.042 µmol/min/mg
Localisation: chloroplast
Source tissue: leaf (from etiolated shoots)
pH optimum: 6.5 (in choroplasts); 7.5 (in etiolated shoots)
Purification: partial

Laliberte, G.; Hellebust, J.A. Pyrroline-5-carboxylate reductase in Chlorella atuotrophica and chlorella saccharophila in relation to osmoregulation (1989), Plant Physiol., 91, 917-923.
Organisms: Chlorella vulgaris var. autotrophica, Chloroidium saccharophilum
Natural substrates and products: pyrroline-5-carboxylate + NAD(P)H + H+ -> L-proline + NAD(P)+ (discussion of role in vivo) [Chlorella vulgaris var. autotrophica, Chloroidium saccharophilum]; pyrroline-5-carboxylate + NAD(P)H + H+ -> L-proline + NAD(P)+ (ping pong mechanism) [Chlorella vulgaris var. autotrophica, Chloroidium saccharophilum]
Substrates and products: 1-pyrroline-5-carboxylate + NAD(P)H + H+ => L-proline + NAD(P)+ [Chlorella vulgaris var. autotrophica, Chloroidium saccharophilum]; 1-pyrroline-5-carboxylate + NADH + H+ <=> L-proline + NAD+ [Chlorella vulgaris var. autotrophica, Chloroidium saccharophilum]
Cofactors: NADH (specific for) [Chlorella vulgaris var. autotrophica, Chloroidium saccharophilum]
Inhibitors (-): KCl (68% inhibition at 2 M) [Chlorella vulgaris var. autotrophica]; KCl [Chloroidium saccharophilum]; NaCl (70% inhibition at 2 M) [Chlorella vulgaris var. autotrophica]; NaCl [Chloroidium saccharophilum]; NADH (substrate inhibition) [Chlorella vulgaris var. autotrophica, Chloroidium saccharophilum]; proline (89% inhibition at 2 M) [Chlorella vulgaris var. autotrophica]; proline [Chloroidium saccharophilum]; pyrroline-5-carboxylate (substrate inhibition) [Chlorella vulgaris var. autotrophica, Chloroidium saccharophilum]
KM: 0.1 mM for NADH [Chlorella vulgaris var. autotrophica, Chloroidium saccharophilum]; 0.17 mM for 1-pyrroline-5-carboxylate [Chlorella vulgaris var. autotrophica, Chloroidium saccharophilum]
pH optimum: 7-8 [Chlorella vulgaris var. autotrophica, Chloroidium saccharophilum]
pH range: 6-8.5 (less than 50% of maximal activity above and below) [Chlorella vulgaris var. autotrophica, Chloroidium saccharophilum]
pH stability: 7.2 (best value for stability) [Chlorella vulgaris var. autotrophica, Chloroidium saccharophilum]
Stability: sorbitol stabilizes [Chlorella vulgaris var. autotrophica, Chloroidium saccharophilum]; thiol reagents stabilize [Chlorella vulgaris var. autotrophica, Chloroidium saccharophilum]
Purification: partial [Chlorella vulgaris var. autotrophica, Chloroidium saccharophilum]

Kohl, D.H.; Schubert, K.R.; Carter, M.B.; Hagedorn, C.H.; Shearer, G. Proline metabolism in N2-fixing root nodules: energy transfer and regulation of purine synthesis (1988), Proc. Natl. Acad. Sci. USA, 85, 2036-2040.
Organisms: Glycine max
Natural substrates and products: pyrroline-5-carboxylate + NAD(P)H + H+ -> L-proline + NAD(P)+ (transfer of reducing equivalents from host plants to symbiotic partner)
Substrates and products: 1-pyrroline-5-carboxylate + NADH + H+ <=> L-proline + NAD+; 1-pyrroline-5-carboxylate + NADPH + H+ <=> L-proline + NADP+
KM: 0.06 mM for NADPH; 0.12 mM for 1-pyrroline-5-carboxylate (with NADPH); 0.2 mM for 1-pyrroline-5-carboxylate (with NADH); 1.55 mM for NADH
Localisation: cytoplasm
Source tissue: root nodule

Hagedorn, C.H. Demonstration of a NADPH-linked delta 1-pyrroline-5-carboxylate-proline shuttle in a cell-free rat liver system (1986), Biochim. Biophys. Acta, 884, 11-17.
Organisms: Rattus norvegicus
Protein: male Sprague-Dawley
Substrates and products: 1-pyrroline-5-carboxylate + NAD(P)H + H+ -> L-proline + NAD(P)+ (transfers the proS hydrogen at C-4 of the dihydropyridine ring of NAD(P)H to its substrate); 1-pyrroline-5-carboxylate + NADH + H+ <=> L-proline + NAD+; 1-pyrroline-5-carboxylate + NADPH + H+ <=> L-proline + NADP+
Cofactors: NADPH (preferentially)
KM: 0.024-0.025 mM for 1-pyrroline-5-carboxylate; 0.62 mM for DL-pyrroline-5-carboxylate (cosubstrate NADH); 1.62-1.64 mM for 1-pyrroline-5-carboxylate
Source tissue: liver
Thermal stability: 30 min, loss of activity 16%-99%, highly dependent on buffer
Storage: -70°C, 50 mM triethanolamine buffer pH 7.4, 9% w/v sucrose, 1 mM EDTA, 2 mM MgCl2, 30 mM 2-mercaptoethanol

Shiono, T.; Kador, P.F.; Kinoshita, J.J. Purification and characterization of rat lens pyrroline-5-carboxylate reductase (1986), Biochim. Biophys. Acta, 881, 72-78.
Organisms: Rattus norvegicus
Substrates and products: 1-pyrroline-5-carboxylate + NADH + H+ <=> L-proline + NAD+; L-Pro + NAD+ -> 1-pyrroline-5-carboxylate + NADH
Cofactors: NADPH (preferentially)
Inhibitors (-): ADP; ATP (1 mM); Cd2+; Cu2+; Hg2+; NADP+ (1 mM); p-chloromercuribenzoate; proline (5 mM)
Ki: 0.0037 mM for NADP+ (against NADH); 0.12 mM for ATP (against DL-pyrroline-5-carboxylate); 0.2 mM for ATP (against NADH); 0.32 mM for ATP (against NADPH); 0.38 mM for NADP+ (against NADPH)
KM: 0.006 mM for NADPH; 0.022 mM for 1-pyrroline-5-carboxylate (cosubstrate NADPH); 0.051 mM for DL-pyrroline-5-carboxylate (cosubstrate NADPH); 0.21 mM for 1-pyrroline-5-carboxylate (cosubstrate NADH); 0.37 mM for NADH; 0.62 mM for DL-pyrroline-5-carboxylate (cosubstrate NADH)
Specific activity: 720 µmol/min/mg
Source tissue: lens
Subunits: octamer (8 * 30000, SDS-PAGE); octamer (8 * 30000 SDS-PAGE)
Molecular weight: 30000 Da (SDS-PAGE); 240000 Da (gel filtration)
pH optimum: 6.5-7.1
Thermal stability: 22 °C (96 h stable)

Krueger, R.; Jäger, H.J.; Hintz, M.; Pahlich, E. Purification to homogeneity of pyrroline-5-carboxylate reductase of barley (1986), Plant Physiol., 80, 142-144.
Organisms: Hordeum vulgare
Protein: barley
Substrates and products: 1-pyrroline-5-carboxylate + NAD(P)H + H+ -> L-proline + NAD(P)+; L-proline benzyl ester + NAD+ -> L-pyrroline-5-carboxy benzyl ester + NADH (24% of activity with proline); L-proline methyl ester + NAD+ -> 1-pyrroline-5-carboxy methyl ester + NADH (16% of activity with proline); L-proline t-butyl ester + NAD+ -> 1-pyrroline-5-carboxy tert-butylester + NADH (10% of activity with proline); not: D-proline, L-hydroxyproline, L-azatidine-2-carboxylate, no other amino acids
Cofactors: NADH; NADPH
kcat: 1270 s-1 for pyrroline-5-carboxylate
Specific activity: 507 µmol/min/mg
Source tissue: seedling
Subunits: polymer (12-16 * 30000 SDS-PAGE)
Molecular weight: up to 480000 kDa, quarternary structure changes drastically with buffer environment; 30000 Da
pH optimum: 6.8-7.5 (pyrroline-5-carboxylate reductase activity)
pH range: 8.5 (no proline dehydrogenase activity below pH 8.5)
Storage: -80°C, 5% glycerol, 2 mM dithiothreitol, 1 month
Purification: homogeneity

Elthon, T.E.; Stewart, C.R. Effects of the proline analog L-theazolidine-4-carboxylic acid on proline metabolism (1984), Plant Physiol., 74, 213-218.
Organisms: Hordeum vulgare, Vigna radiata
Protein: var Larker [Hordeum vulgare]
Cofactors: NADH (preferred NADH over NADPH by a factor of at least 3fold) [Hordeum vulgare, Vigna radiata]; NADPH (preferred NADH over NADPH by a factor of at least 3fold) [Hordeum vulgare, Vigna radiata]
Inhibitors (-): enzyme is not inhibited by the proline-analog L-thiazolidine-4-carboxylic acid [Hordeum vulgare, Vigna radiata]
Localisation: mitochondrion [Hordeum vulgare, Vigna radiata]
Source tissue: leaf [Hordeum vulgare]; shoot [Hordeum vulgare]
pH optimum: 6.8 [Hordeum vulgare]; 8 [Vigna radiata]
Names used: P5C reductase [Hordeum vulgare, Vigna radiata]

Hagedorn, C.H.; Phang, J.M. Transfer of reducing equivalents into mitochondria by the interconversions of proline and delta 1-pyrroline-5-carboxylate (1983), Arch. Biochem. Biophys., 225, 95-101.
Organisms: Rattus norvegicus
Protein: male Sprague-Dawley
Natural substrates and products: pyrroline-5-carboxylate + NAD(P)H + H+ -> L-proline + NAD(P)+ (transfer of reducing equivalents into mitochondria, linkage to pentose phosphate pathway)

Deutch, A.H.; Smith, C.J.; Rushlow, K.E.; Kretschmer, P.J. Escherichia coli delta 1-pyrroline-5-carboxylate reductase: gene sequence, protein overproduction and purification (1982), Nucleic Acids Res., 10, 7701-7714.
Organisms: Escherichia coli
Specific activity: 1528 µmol/min/mg
Subunits: decamer (10 * 28112, calculation from nucleotide sequence, SDS-PAGE)
Molecular weight: 28000 Da (monomer, SDS-PAGE); 28112 Da (10 * 28112, calculation from nucleotide sequence, SDS-PAGE); 280000 Da (gel filtration)
Purification: homogeneity

Matsuzawa, T. Purification and characterization of pyrroline-5-carboxylate reductase from bovine retina (1982), Biochim. Biophys. Acta, 717, 215-219.
Organisms: Bos taurus
Substrates and products: 1-pyrroline-5-carboxylate + NADH + H+ <=> L-proline + NAD+
Cofactors: NADH; NADPH
Metals and ions: KCl (2fold increase at 70 mM); phosphate (10 mM, reaction enhancement)
Inhibitors (-): ATP (competitive with respect to NADH, 50% inhibition at 0.1 mM); proline (39% inhibition of the NADH dependent activity and 17% of the NADPH dependent activity at 10 mM)
Ki: 0.1 mM for ATP
KM: 0.0071 mM for NADPH; 0.125 mM for 1-pyrroline-5-carboxylate; 0.2 mM for NADH
Specific activity: subcellular distribution; 4.167 µmol/min/mg
Source tissue: retina (distribution in bovine cornea and lens)
pH optimum: 7-7.5
Storage: -20°C, inactivation in few days, unstable in the absence of NADPH

Matsuzawa, T.; Ishiguro, I. Delta 1-pyrroline-5-carboxylate reductase from bakers yeast: further purification by affinity chromatography with 5 AMP-Sepharose 4B (1980), Biochim. Biophys. Acta, 616, 381-383.
Organisms: Saccharomyces cerevisiae
Specific activity: 280 µmol/min/mg
Storage: -20°C, 1 mg protein/ml, 50% glycerol, 0.1 mM dithiothreitol, unstable
Purification: homogeneity

Matsuzawa, T.; Ishiguro, I. Delta 1-Pyrroline-5-carboxylate reductase from Bakers yeast. Purification, properties and its application in the assays of L-delta 1-pyrroline-5-carboxylate and L-ornithine in tissue (1980), Biochim. Biophys. Acta, 613, 318-323.
Organisms: Saccharomyces cerevisiae
Substrates and products: 1-pyrroline-5-carboxylate + NAD(P)H + H+ -> L-proline + NAD(P)+; 1-pyrroline-5-carboxylate + NADH + H+ <=> L-proline + NAD+
Inhibitors (-): 5,5'-dithiobis(2-nitrobenzoate) (90% inhibition at 0.012 mM); N-ethylmaleimide (90% inhibition at 0.02 mM, inhibition can be prevented by NADH); p-hydroxymercuribenzoate (90% inhibition at 0.008 mM, inhibition can be prevented by addition of excess dithiothreitol)
KM: 0.048 mM for NADH; 0.056 mM for NADPH; 0.08 mM for DL-pyrroline-5-carboxylate
Specific activity: 15 µmol/min/mg
Molecular weight: 125000 Da (gel filtration)
pH optimum: 6-6.5
Stability: dithiothreitol stabilizes during purification
Storage: -20°C, 50% glycerol, 0.1 mM dithiothreitol, stable for 6 months
Purification: homogeneity

Tsuyama, S.; Higashimo, T.; Miura, K. The distribution of pyrroline carboxylate reductase and proline oxidase in the larva of the blowfly, Aldrichina grahami (1980), Experientia, 36, 1037-1038.
Organisms: Aldrichina grahami
Protein: blowfly
Localisation: mitochondrion (matrix space)
Source tissue: larva (fat body, muscle, gut, haemolymph, malphigian tube)

Yeh, G.C.; Phang, J.M. The function of pyrroline-5-carboxylate reductase in human erythrocytes (1980), Biochem. Biophys. Res. Commun., 94, 450-457.
Organisms: Homo sapiens
Natural substrates and products: pyrroline-5-carboxylate + NAD(P)H + H+ -> L-proline + NAD(P)+ (third enzyme in proline pathway); pyrroline-5-carboxylate + NAD(P)H + H+ -> L-proline + NAD(P)+ (linkage to hexose monophosphate pathway)
Substrates and products: 1-pyrroline-5-carboxylate + NAD(P)H + H+ -> L-proline + NAD(P)+
Cofactors: NADH; NADPH
Source tissue: erythrocyte
Thermal stability: 100 °C (heating for 5 min completely destroys the enzyme)

Costilow, R.N.; Cooper, D. Identity of proline dehydrogenase and delta1-pyrroline-5-carboxylic acid reductase in Clostridium sporogenes (1978), J. Bacteriol., 134, 139-146.
Organisms: Clostridium sporogenes
Substrates and products: 1-pyrroline-5-carboxylate + NAD(P)H + H+ -> L-proline + NAD(P)+ (specific for L-isomer); 1-pyrroline-5-carboxylate + NADH + H+ <=> L-proline + NAD+; L-proline + NAD+ <=> 1-pyrroline-5-carboxylate + NADH + H+
Cofactors: NADH; NADPH (no reaction)
KM: 0.33 mM for L-pyrroline-5-carboxylate (pH 8.0); 0.33 mM for L-pyrroline-5-carboxylate (pH 6.5); 1-1.2 mM for NAD+; 1.25 mM for L-proline (pH 10.2); 31 mM for L-proline (pH 8.0)
Specific activity: 70.1 µmol/min/mg
pH optimum: 6.5-7.5; 10.2 (proline dehydrogenase activity)
Thermal stability: 60 °C (10 min, complete inactivation)
Storage: -18°C, 0.15-0.2 M potassium phosphate buffer pH 7.4, 2 months
Purification: copurification with proline oxidase, both activities located on the same protein

Miler, P.A.; Stewart, C.R. Pyrroline-5-carboxylic acid reductase from soybean leaves (1976), Phytochemistry, 15, 1855-1857.
Organisms: Glycine max
Substrates and products: 1-pyrroline-5-carboxylate + NADH + H+ <=> L-proline + NAD+; pyrroline-5-carboxylate + NAD(P)H + H+ -> L-proline + NAD(P)+
Cofactors: NADH (preferentially); NADPH
Inhibitors (-): ADP (1 mM); ATP (reversible with Mg2+); CTP (91% inactivation at 1 mM reversible with Mg2+); GTP (100% inactivation at 10 mM, reversible with Mg2+); Hg2+; NADP+; NH2OH; p-chloromercuribenzoate; phosphate; proline; thiazolidine-4-carboxylic acid
KM: 0.05 mM for NADPH; 0.1 mM for NADH; 0.154 mM for 1-pyrroline-5-carboxylate
Specific activity: 60 µmol/min/mg
Source tissue: leaf
pH optimum: 7-7.5
Stability: sensitive to heat and low pH
Storage: -10°C, 50% loss of activity in 4 weeks; 4°C, 50% loss of activity in 1 weeks

Rossi, J.R.; Vender, J.; Berg, C.M.; Coleman, W.H. Partial purification and some properties of delta1-pyrroline-5-carboxylate reductase from Escherichia coli (1977), J. Bacteriol., 129, 108-114.
Organisms: Escherichia coli
Protein: K-12
Substrates and products: 1-pyrroline-5-carboxylate + NAD(P)H + H+ => L-proline + NAD(P)+ (specific for L-isomer); 1-pyrroline-5-carboxylate + NADH + H+ <=> L-proline + NAD+; 1-pyrroline-5-carboxylate + NADPH + H+ <=> L-proline + NADP+
Cofactors: NADH (preferentially); NADPH (preferentially)
Inhibitors (-): NADH (above 0.16 mM); NADP+; NADPH (above 0.13 mM); p-chloromercuribenzoate (complete inhibition at 0.125 mM, can be prevented by addition of dithiothreitol); proline
KM: 0.14 mM for 1-pyrroline-5-carboxylate (with NADH); 0.15 mM for 1-pyrroline-5-carboxylate (with NADPH); 0.23 mM for NADH (NADH)
Specific activity: 41.25 µmol/min/mg
Molecular weight: 320000 Da (gel filtration)
Thermal stability: 4-40 °C; 60 °C (inactivation above); 67 °C (50% inactivation after 5 min)
Purification: partial

Rena, A.B.; Splittstoesser, W.E. Proline dehydrogenase and pyrroline-5-carboxylate reductase from pumpkin cotylenons (1975), Phytochemistry, 14, 657-661.
Organisms: Cucurbita moschata
Inhibitors (-): ADP; Ag+ (44% inactivation at 0.7 mM); ATP; Cu2+ (not); cysteine (77% inactivation at 10 mM); Hg2+; iodoacetate (10% inactivation at 1 mM); NaHSO3 (88% inactivation at 1 mM); NH2OH (7% inactivation at 1 mM); p-chloromercuribenzoate (not); proline; Sodium bisulfite; Zn2+ (14% inactivation at 1 mM)
Specific activity: 2070 µmol/min/mg
Source tissue: cotyledon
Molecular weight: 100000 Da (gel filtration)
pH optimum: 6.5 (pyrroline-5-carboxylate reductase activity); 9.8-10.4 (proline dehydrogenase activity)
pH range: 4-8 (pyrroline-5-carboxylate reductase activity); 9.2-10.5 (proline dehydrogenase activity)
Thermal stability: 65 °C (15 min stable)
Storage: 3°C, 0.1 M sodium phosphate buffer pH 7.6, 10% (NH4)2SO4, 7 days
Purification: copurification with proline oxidase

Valle, D.; Downing, S.J.; Phang, J.M. Proline inhibition of pyrroline-5-carboxylate reductase: differences in enzymes obtained from animal and tissue culture sources (1973), Biochem. Biophys. Res. Commun., 54, 1418-1424.
Organisms: Cricetulus griseus, Homo sapiens, Rattus norvegicus
Protein: Chinese hamster, CHO and CHL cells [Cricetulus griseus]
Substrates and products: 1-pyrroline-5-carboxylate + NADH + H+ <=> L-proline + NAD+ [Homo sapiens]
Inhibitors (-): proline [Cricetulus griseus, Rattus norvegicus]; proline (competitive inhibition) [Homo sapiens]
KM: 0.44 mM for 1-pyrroline-5-carboxylate [Homo sapiens]
Source tissue: fibroblast [Homo sapiens]; hepatoma cell [Rattus norvegicus]; lung [Cricetulus griseus]; ovary [Cricetulus griseus]

Phang, J.M.; Downing, S.J.; Valle, D. A radioisotopic assay for delta1-pyrroline-5-carboxylate reductase (1973), Anal. Biochem., 55, 266-271.
Organisms: Rattus norvegicus
Specific activity: assay method; 59.9 µmol/min/mg
Temperature optimum: 37 °C (assay at)

Splittstoesser, S.A.; Splittstoesser, E.E. Pyrroline-5-carboxylate reductase from cucurbita cotyledons (1973), Phytochemistry, 12, 1565-1568.
Organisms: Cucurbita maxima, Cucurbita moschata
Substrates and products: 1-pyrroline-5-carboxylate + NAD(P)H + H+ -> L-proline + NAD(P)+ [Cucurbita moschata]; 1-pyrroline-5-carboxylate + NAD(P)H + H+ <=> L-proline + NAD(P)+ (reaction is irreversible at pH 7.4, but reversible at pH 10.3) [Cucurbita maxima]; 1-pyrroline-5-carboxylate + NADH + H+ <=> L-proline + NAD+ [Cucurbita moschata]
Cofactors: NADH (preferentially) [Cucurbita maxima, Cucurbita moschata]; NADPH [Cucurbita maxima, Cucurbita moschata]
Activators (+): EDTA (stimulation of undialyzed enzyme at 30 mM) [Cucurbita maxima]
Inhibitors (-): Ag+ (65% inactivation at 0.3 mM) [Cucurbita maxima]; ATP (41% inactivation at 1 mM) [Cucurbita maxima]; ATP [Cucurbita moschata]; Hg2+ (65% inactivation at 0.3 mM) [Cucurbita maxima]; Hg2+ [Cucurbita moschata]; NADP+ (43% inactivation at 1 mM) [Cucurbita maxima]; NH2OH (92% inactivation at 1 mM) [Cucurbita maxima]; NH2OH [Cucurbita moschata]; p-chloromercuribenzoate (not) [Cucurbita maxima, Cucurbita moschata]; proline (12% inactivation at 50 mM) [Cucurbita maxima]; proline [Cucurbita moschata]
KM: 0.06 mM for NADH [Cucurbita moschata]; 0.09 mM for 1-pyrroline-5-carboxylate [Cucurbita moschata]
Specific activity: 1.08 µmol/min/mg [Cucurbita maxima]
Localisation: soluble [Cucurbita maxima, Cucurbita moschata]
Source tissue: cotyledon [Cucurbita maxima, Cucurbita moschata]
pH optimum: 7-7.6 [Cucurbita maxima]

Strecker, H.J. DELTA1-pyrroline-5-carboxylate reductase (calf liver) (reduction of DELTA1-pyrroline-5-carboxylate to proline) (1971), Methods Enzymol., 17B, 258-261.
Organisms: Bos taurus
Protein: calf
Substrates and products: 1-pyrroline-5-carboxylate + NAD(P)H + H+ => L-proline + NAD(P)+ (specific for L-isomer)
Cofactors: NADH (preferentially); NADPH
Inhibitors (-): ADP; Ag+; ATP; Cd2+ (90% inhibition at 3.3 mM); Cu2+ (90% inhibition at 3.3 mM); Hg2+; hydroxylamine; Mn2+; NAD+; proline; thiazolidine-4-carboxylic acid; Zn2+
Specific activity: 7.1 µmol/min/mg
Source tissue: liver
pH optimum: 6.7-7.4
pH stability: 6 (irreversible inactivation below)

Adams, E.; Goldstone, A. Hydroxyproline metabolism. III. Enzymatic synthesis of hydroxyproline from Delta 1-pyrroline-3-hydroxy-5-carboxylate (1960), J. Biol. Chem., 235, 3499-3503.
Organisms: Bos taurus
Substrates and products: 1-pyrroline-3-hydroxy-5-carboxylate + NAD(P)H => L-hydroxyproline + NAD(P)+; 1-pyrroline-5-carboxylate + NAD(P)H + H+ => L-proline + NAD(P)+
Cofactors: NADH; NADPH
Inhibitors (-): D-allohydroxyproline (competitive inhibition); imidazole; L-hydroxyproline (competitive inhibition); proline (competitive inhibition)
KM: 4.4 mM for DELTA1-pyrroline-3-hydroxy-5-carboxylate
pH optimum: 7-8
Storage: -15°C, glutathione, EDTA

Yura, T.; Vogel, H.J. Pyrroline-5-carboxylate reductase of Neurospora crassa: partial purification and some properties (1959), J. Biol. Chem., 234, 335-338.
Organisms: Escherichia coli, Neurospora crassa
Natural substrates and products: pyrroline-5-carboxylate + NAD(P)H + H+ -> L-proline + NAD(P)+ [Escherichia coli]
Substrates and products: 1-pyrroline-5-carboxylate + NAD(P)H + H+ -> L-proline + NAD(P)+ [Escherichia coli, Neurospora crassa]; 1-pyrroline-5-carboxylate + NADH + H+ <=> L-proline + NAD+ [Neurospora crassa]; 1-pyrroline-5-carboxylate + NADPH + H+ <=> L-proline + NADP+ [Neurospora crassa]
Cofactors: NADH (preferentially) [Escherichia coli, Neurospora crassa]; NADPH [Escherichia coli, Neurospora crassa]
KM: 0.45 mM for 1-pyrroline-5-carboxylate (with NADPH) [Neurospora crassa]; 0.53 mM for 1-pyrroline-5-carboxylate (with NADH) [Neurospora crassa]
Specific activity: various growth stages [Neurospora crassa]; 615 µmol/min/mg [Neurospora crassa]
Localisation: soluble [Neurospora crassa]
pH optimum: 6 (cofactor NADH) [Neurospora crassa]; 7 (cofactor NADPH) [Neurospora crassa]
Purification: partial [Neurospora crassa]

Noguchi, M.; Koiwai, A.; Tamaki, E. Determination of P5C reductase activity in the proline mutant (1966), Agric. Biol. Chem., 30, 452.
Organisms: Nicotiana tabacum
KM (mM): additional information

Verbruggen, N.; Villarroel, R.; Van Montagu, M. Osmoregulation of a pyrroline-5-carboxylate reductase gene in Arabidopsis thaliana (1993), Plant Physiol., 103, 771-781.
Organisms: Arabidopsis thaliana
Source tissue: distribution in different tissues

Basch, J.J.; Wickham, E.D.; Farrell, H.M., Jr. Pyrroline-5-carboxylate reductase in lactating bovine mammary glands (1996), J. Dairy Sci., 79, 1361-1368.
Organisms: Bos taurus
Substrates and products: 1-pyrroline-5-carboxylate + NADPH + H+ <=> L-proline + NADP+
Cofactors: NADH; NADPH
Activators (+): putrescine (11% activation at 5 mM); spermidine (10% activation at 1.2 mM); spermine (13% activation at 1.2 mM)
KM: 0.37 mM for 1-pyrroline-5-carboxylate (with NADPH)
Localisation: cytosol; mitochondrion
Source tissue: mammary gland
pH optimum: 6.05
pH range: 6-7
Thermal stability: 37 °C (4 h stable); 100 °C (heating for 4 min completely destroys the enzyme)
Storage: -80°C, 1 year

Chilson, O.P.; Kelly-Chilson, A.E.; Diani, J. Pyrroline-5-carboxylate reductases in soybean nodules: the enzymes in host cytosol and bacteroids are antigenically distinct (1997), Plant Sci., 122, 43-50.
Organisms: Glycine max
Protein: soybean inoculated with Bradyrhizobium japonicum
Source tissue: root nodule
Molecular weight: 30000 Da (SDS-PAGE)

Deutch, C.E.; Klarstrom, J.L.; Link, C.L.; Ricciardi, D.L. Oxidation of L-thiazolidine-4-carboxylate by DELTA1-pyrroline-5-carboxylate reductase in Escherichia coli (2001), Curr. Microbiol., 42, 442-446.
Organisms: Escherichia coli
Protein: K-12
Substrates and products: 1-pyrroline-5-carboxylate + NADH + H+ <=> L-proline + NAD+; 3,4-dehydro-DL-proline + NADPH -> ?
Inhibitors (-): thiazolidine-4-carboxylic acid (42% inhibition at 10 mM, L-isomer)
KM: 0.03 mM for NADPH; 0.23 mM for NADH; 0.34 mM for DL-pyrroline-5-carboxylate
Specific activity: 15.9 µmol/min/mg
Purification: copurification with thiazolidine-4-carboxylate dehydrogenase

Fujii, T.; Mukaihara, M.; Agematu, H.; Tsunekawa, H. Biotransformation of L-lysine to L-pipecolic acid catalyzed by L-lysine 6-aminotransferase and pyrroline-5-carboxylate reductase (2002), Biosci. Biotechnol. Biochem., 66, 622-627.
Organisms: Escherichia coli
Natural substrates and products: pyrroline-5-carboxylate + NAD(P)H + H+ -> L-proline + NAD(P)+
Substrates and products: 1-pyrroline-5-carboxylate + NAD(P)H + H+ -> L-proline + NAD(P)+; DELTA1-piperideine-6-carboxylate + NADPH => L-pipecolic acid + NADP+
Cofactors: NADPH
Molecular weight: 32000 Da (SDS-PAGE)

Hayward, D.C.; Delaney, S.J.; Campbell, H.D.; Ghysen, A.; Benzer, S.; Kasprzak, A.B.; Cotsell, J.N.; Young, I.G.; Miklos, G.L.G. The sluggish-A gene of Drosophila melanogaster is expressed in the nervous system and encodes proline oxidase, a mitochondrial enzyme involved in glutamate biosynthesis (1993), Proc. Natl. Acad. Sci. USA, 90, 2979-2983.
Organisms: Drosophila melanogaster
Protein: wild type and mutant flies
Substrates and products: L-proline + NAD(P)+ <=> 1-pyrroline-5-carboxylate + NAD(P)H + H+
KM: 50 mM for L-proline
Specific activity: specific activity in various mutant flies
Source tissue: nervous system

Hua, X.J.; Van De Cotte, B.; Van Montagu, M.; Verbruggen, N. Developmental regulation of pyrroline-5-carboxylate reductase gene expression in Arabidopsis (1997), Plant Physiol., 114, 1215-1224.
Organisms: Arabidopsis thaliana
Cloning: fusion of enzyme promotor to beta-glucuronidase

Kenklies, J.; Ziehn, R.; Fritsche, K.; Pich, A.; Andreesen, J.R. Proline biosynthesis from L-ornithine in Clostridium sticklandii: purification of DELTA1-pyrroline-5-carboxylate reductase, and sequence and expression of the encoding gene, proC (1999), Microbiology, 145, 819-826.
Organisms: Acetoanaerobium sticklandii
Substrates and products: 1-pyrroline-5-carboxylate + NAD(P)H + H+ <=> L-proline + NAD(P)+ (reversible at pH values above 8 and higher substrate concentrations, oxidation of L-proline is strictly specific for the L-isomer); 1-pyrroline-5-carboxylate + NADH + H+ <=> L-proline + NAD+; L-proline + NAD+ <=> 1-pyrroline-5-carboxylate + NADH + H+
Cofactors: NADH (preferentially); NADH (L-proline oxidation is strictly NAD+ dependent); NADPH
Metals and ions: Mg2+; potassium acetate (increase at 3 mM)
Inhibitors (-): ATP (70% inhibition at 2 mM)
KM: 0.025 mM for NADH; 0.19 mM for 1-pyrroline-5-carboxylate; 1.55 mM for L-proline (L-proline oxidation); 10.5 mM for NAD+ (L-proline oxidation)
Specific activity: 173.4 µmol/min/mg
Subunits: octamer (8 * 25000 SDS-PAGE)
Molecular weight: 25000 Da (8 * 25000 SDS-PAGE); 230000 Da (gel filtration)
pH optimum: 7.4; 10 (L-proline oxidation)
Purification: homogeneity